Organism: Escherichia coli K-12 MG1655
General function: transcription, DNA-templated
Specific function: Positively regulates the dhaKLM operon from a sigma-70 promoter. Represses its own synthesis.

## Gene Ontology
Function: ATP binding; glycerol metabolic process; intracellular; phosphorelay response regulator activity; phosphorelay signal transduction system; regulation of transcription, DNA-templated; sequence-specific DNA binding; sequence-specific DNA binding transcription factor activity; transcription regulatory region DNA binding; transcription, DNA-templated

Protein: PTS-dependent dihydroxyacetone kinase operon regulatory protein (dhaR, b1201, UniProt P76016)